A KEGG ortholog group

Reactions catalysed
- Succinyl-CoA + Acetate <=> Acetyl-CoA + Succinate (R10343)

Pathways
- Citrate cycle (TCA cycle) (map00020)
- Pyruvate metabolism (map00620)
- Butanoate metabolism (map00650)
- Metabolic pathways (map01100)
- Biosynthesis of secondary metabolites (map01110)
- Microbial metabolism in diverse environments (map01120)
- Carbon metabolism (map01200)

Modules
- Citrate cycle (TCA cycle, Krebs cycle) (M00009)
- Citrate cycle, second carbon oxidation, 2-oxoglutarate => oxaloacetate (M00011)

Functional classification
- Enzymes > 2. Transferases > 2.8  Transferring sulfur-containing groups > 2.8.3  CoA-transferases > 2.8.3.18  this ortholog

Name of this ortholog: succinyl-CoA:acetate CoA-transferase
KEGG ortholog K18118
Symbol: aarC, cat1
EC: 2.8.3.18

Genes in model organisms
- Pseudomonas aeruginosa PAO1: PA5445

Cross-references
- COG: COG0427

References
- Sohling B and Gottschalk G. Molecular analysis of the anaerobic succinate degradation pathway in Clostridium kluyveri. J Bacteriol 178:871-80 (1996) PMID:8550525
- Sohling B and Gottschalk G. Purification and characterization of a coenzyme-A-dependent succinate-semialdehyde dehydrogenase from Clostridium kluyveri. Eur J Biochem 212:121-7 (1993) PMID:8444151
- Mullins EA et al. A specialized citric acid cycle requiring succinyl-coenzyme A (CoA):acetate CoA-transferase (AarC) confers acetic acid resistance on the acidophile Acetobacter aceti. J Bacteriol 190:4933-40 (2008) doi:10.1128/JB.00405-08
